fludioxonil
Homo sapiens, Comparative Toxicogenomics Database, MeSH C108339

Fludioxonil results in decreased expression of mRNA:
- CCND1, ESR1, ESR2, MIR22, PDCD4, PGR, PTEN (PMID 23052036)
- ACOX1, ACOX2, MLXIPL, NR1I2, NR1I3 (PMID 33575850)
- ARG1, G6PC1 (PMID 32194361)
- RARB (PMID 23436777)

Fludioxonil results in increased expression of mRNA:
- CCND1, ESR2, NRF1, PGR (PMID 23436777)
- ANXA10, CYP1A1, S100P (PMID 32194361)
- BCL2, MIR200A, MIR21 (PMID 23052036)
- CASP3, GPX1 (PMID 22880100)
- CYP1A2, CYP2B6 (PMID 33575850)

Fludioxonil results in increased expression of protein:
- CCND1, CCNE1, CDH2, CTSD, PCNA, SNAI1 (PMID 27539251)
- CYP1A1, S100P (PMID 32194361)
- PARP1 (PMID 23052036)

Fludioxonil results in decreased expression of protein:
- BCL2, PDCD4 (PMID 23052036)
- CDH1, CDKN1A (PMID 27539251)
- CYP2C19, CYP7A1 (PMID 32194361)

Fludioxonil results in increased activity of protein:
- ESR1, RXRB (PMID 20143881)
- ESR2 (PMID 26812056)
- HSD11B2 (PMID 31927052)

Fludioxonil binds to protein:
- CAT, ERBB2 (PMID 32278787)
- AR (PMID 23436777)

Fludioxonil results in decreased activity of protein:
- CYP3A4 (PMID 33575850)

Fludioxonil results in increased phosphorylation of protein:
- H2AX (PMID 22389207)

Interactions in context:
- [difenoconazole co-treated with fludioxonil] results in decreased expression of ACOX1 mRNA (PMID 33575850)
- [tebuconazole co-treated with fludioxonil] results in decreased expression of ACOX1 mRNA (PMID 33575850)
- [difenoconazole co-treated with fludioxonil] results in decreased expression of ACOX2 mRNA (PMID 33575850)
- [propiconazole co-treated with fludioxonil] results in decreased expression of ACOX2 mRNA (PMID 33575850)
- fludioxonil binds to and results in increased activity of AHR protein (PMID 23436777)
- fludioxonil inhibits the reaction [[6-fluorotestosterone co-treated with Norgestrel] binds to and results in increased activity of AR protein] (PMID 33049310)
- fludioxonil inhibits the reaction [Dihydrotestosterone results in increased expression of AR mRNA] (PMID 21310686)
- MIR21 mRNA mutant form inhibits the reaction [fludioxonil results in decreased expression of BCL2 protein] (PMID 23052036)
- [pyrimethanil co-treated with cyprodinil co-treated with fludioxonil] results in increased expression of CASP3 mRNA (PMID 22880100)
- ESR1 protein affects the reaction [fludioxonil results in decreased expression of CCND1 mRNA] (PMID 23052036)
- Estradiol inhibits the reaction [fludioxonil results in increased expression of CCND1 mRNA] (PMID 23436777)
- Fulvestrant inhibits the reaction [fludioxonil results in increased expression of CCND1 protein] (PMID 27539251)
- Fulvestrant inhibits the reaction [fludioxonil results in increased expression of CCNE1 protein] (PMID 27539251)
- Fulvestrant inhibits the reaction [fludioxonil results in decreased expression of CDH1 protein] (PMID 27539251)
- [procymidone co-treated with iprodione co-treated with cyprodinil co-treated with fludioxonil co-treated with cyhalothrin co-treated with 4-hydroxy-2-nonenal] results in decreased expression of CDH1 protein (PMID 34503147)
- [procymidone co-treated with iprodione co-treated with cyprodinil co-treated with fludioxonil co-treated with cyhalothrin] results in decreased expression of CDH1 protein (PMID 34503147)
- Fulvestrant inhibits the reaction [fludioxonil results in increased expression of CDH2 protein] (PMID 27539251)
- Fulvestrant inhibits the reaction [fludioxonil results in decreased expression of CDKN1A protein] (PMID 27539251)
- Fulvestrant inhibits the reaction [fludioxonil results in increased expression of CTSD protein] (PMID 27539251)
- [difenoconazole co-treated with fludioxonil] results in increased expression of CYP1A1 mRNA (PMID 33575850)
- [propiconazole co-treated with fludioxonil] results in increased expression of CYP1A1 mRNA (PMID 33575850)
- [tebuconazole co-treated with fludioxonil] results in increased expression of CYP1A1 mRNA (PMID 33575850)
- [difenoconazole co-treated with fludioxonil] results in increased expression of CYP1A2 mRNA (PMID 33575850)
- [propiconazole co-treated with fludioxonil] results in increased expression of CYP1A2 mRNA (PMID 33575850)
- [tebuconazole co-treated with fludioxonil] results in increased expression of CYP1A2 mRNA (PMID 33575850)
- [difenoconazole co-treated with fludioxonil] results in increased expression of CYP2B6 mRNA (PMID 33575850)
- [propiconazole co-treated with fludioxonil] results in increased expression of CYP2B6 mRNA (PMID 33575850)
- [tebuconazole co-treated with fludioxonil] results in increased expression of CYP2B6 mRNA (PMID 33575850)
- [procymidone co-treated with iprodione co-treated with cyprodinil co-treated with fludioxonil co-treated with cyhalothrin] results in increased expression of CYP3A4 mRNA (PMID 25028461)
- fludioxonil binds to and results in increased activity of ESR1 protein (PMID 23436777, 33049310)
- [fludioxonil co-treated with Estradiol] results in decreased expression of ESR1 mRNA (PMID 23436777)
- [fludioxonil co-treated with N-(2,3-dichloro-4-hydroxyphenyl)-1-methylcyclohexanecarboxamide co-treated with Chlorpyrifos] results in increased activity of ESR1 protein (PMID 26812056)
- [fludioxonil co-treated with N-(2,3-dichloro-4-hydroxyphenyl)-1-methylcyclohexanecarboxamide co-treated with propamocarb] results in increased activity of ESR1 protein (PMID 26812056)
- [fludioxonil co-treated with N-(2,3-dichloro-4-hydroxyphenyl)-1-methylcyclohexanecarboxamide] results in increased activity of ESR1 protein (PMID 26812056)
- fludioxonil inhibits the reaction [Estradiol results in increased activity of ESR1 protein] (PMID 26812056)
- fludioxonil binds to and results in increased activity of ESR2 protein (PMID 33049310)
- [fludioxonil co-treated with N-(2,3-dichloro-4-hydroxyphenyl)-1-methylcyclohexanecarboxamide co-treated with propamocarb] results in increased activity of ESR2 protein (PMID 26812056)
- [fludioxonil co-treated with N-(2,3-dichloro-4-hydroxyphenyl)-1-methylcyclohexanecarboxamide] results in increased activity of ESR2 protein (PMID 26812056)
- fludioxonil inhibits the reaction [Estradiol results in increased expression of ESR2 mRNA] (PMID 23436777)
- [pyrimethanil co-treated with cyprodinil co-treated with fludioxonil] results in increased expression of GPX1 mRNA (PMID 22880100)
- [fludioxonil co-treated with cyprodinil co-treated with procymidone co-treated with iprodione co-treated with cyhalothrin] results in increased phosphorylation of H2AX protein (PMID 22389207)
- [procymidone co-treated with iprodione co-treated with cyprodinil co-treated with fludioxonil co-treated with cyhalothrin co-treated with 4-hydroxy-2-nonenal] results in increased expression of H2AX protein (PMID 34503147)
- [procymidone co-treated with iprodione co-treated with cyprodinil co-treated with fludioxonil co-treated with cyhalothrin] results in increased expression of H2AX protein (PMID 34503147)
- 2-(2-amino-3-methoxyphenyl)-4H-1-benzopyran-4-one inhibits the reaction [fludioxonil results in increased expression of MIR21 mRNA] (PMID 23052036)
- bicalutamide inhibits the reaction [fludioxonil results in increased expression of MIR21 mRNA] (PMID 23052036)
- Cycloheximide inhibits the reaction [fludioxonil results in increased expression of MIR21 mRNA] (PMID 23052036)
- Dactinomycin inhibits the reaction [fludioxonil results in increased expression of MIR21 mRNA] (PMID 23052036)
- Fulvestrant inhibits the reaction [fludioxonil results in increased expression of MIR21 mRNA] (PMID 23052036)
- MIR21 mRNA mutant form inhibits the reaction [fludioxonil results in decreased expression of PDCD4 protein] (PMID 23052036)
- Wortmannin inhibits the reaction [fludioxonil results in increased expression of MIR21 mRNA] (PMID 23052036)
- [difenoconazole co-treated with fludioxonil] results in decreased expression of MLXIPL mRNA (PMID 33575850)
- [tebuconazole co-treated with fludioxonil] results in decreased expression of MLXIPL mRNA (PMID 33575850)
- [difenoconazole co-treated with fludioxonil] results in decreased expression of NR1I2 mRNA (PMID 33575850)
- fludioxonil binds to and results in increased activity of NR1I2 protein (PMID 33049310)
- [procymidone co-treated with iprodione co-treated with cyprodinil co-treated with fludioxonil co-treated with cyhalothrin] results in increased activity of NR1I2 protein (PMID 25028461)
- [difenoconazole co-treated with fludioxonil] results in decreased expression of NR1I3 mRNA (PMID 33575850)
- [propiconazole co-treated with fludioxonil] results in decreased expression of NR1I3 mRNA (PMID 33575850)
- [tebuconazole co-treated with fludioxonil] results in decreased expression of NR1I3 mRNA (PMID 33575850)
- Estradiol inhibits the reaction [fludioxonil results in increased expression of PGR mRNA] (PMID 23436777)
- fludioxonil binds to and results in increased activity of PPARG protein (PMID 33049310)
- Fulvestrant inhibits the reaction [fludioxonil results in increased expression of SNAI1 protein] (PMID 27539251)
- fludioxonil binds to and results in increased activity of THRA protein (PMID 33049310)
- [procymidone co-treated with iprodione co-treated with cyprodinil co-treated with fludioxonil co-treated with cyhalothrin] affects the expression of TP53BP1 protein (PMID 34503147)
- [procymidone co-treated with iprodione co-treated with cyprodinil co-treated with fludioxonil co-treated with cyhalothrin co-treated with 4-hydroxy-2-nonenal] affects the expression of TP53BP1 protein (PMID 34503147)
- [Dactinomycin co-treated with fludioxonil] results in decreased expression of VMP1 mRNA (PMID 23052036)

Effects on cell and tissue processes:
- [procymidone co-treated with iprodione co-treated with cyprodinil co-treated with fludioxonil co-treated with cyhalothrin] affects ATP metabolic process, in Colon, Epithelial Cells, Cell Line (PMID 34503147)
- [[procymidone co-treated with iprodione co-treated with cyprodinil co-treated with fludioxonil co-treated with cyhalothrin] affects ATP metabolic process] which results in increased abundance of Adenosine Triphosphate, in Colon, Epithelial Cells, Cell Line (PMID 34503147)
- [procymidone co-treated with iprodione co-treated with cyprodinil co-treated with fludioxonil co-treated with cyhalothrin co-treated with 4-hydroxy-2-nonenal] affects ATP metabolic process, in Colon, Epithelial Cells, Cell Line (PMID 34503147)
- [[procymidone co-treated with iprodione co-treated with cyprodinil co-treated with fludioxonil co-treated with cyhalothrin co-treated with 4-hydroxy-2-nonenal] affects ATP metabolic process] which affects the abundance of Adenosine Triphosphate, in Colon, Epithelial Cells, Cell Line (PMID 34503147)
- [procymidone co-treated with iprodione co-treated with cyprodinil co-treated with fludioxonil co-treated with cyhalothrin co-treated with 4-hydroxy-2-nonenal] results in decreased cell-abiotic substrate adhesion, in Colon, Epithelial Cells, Cell Line (PMID 34503147)
- [procymidone co-treated with iprodione co-treated with cyprodinil co-treated with fludioxonil co-treated with cyhalothrin] results in decreased cell-abiotic substrate adhesion, in Colon, Epithelial Cells, Cell Line (PMID 34503147)
- [procymidone co-treated with iprodione co-treated with cyprodinil co-treated with fludioxonil co-treated with cyhalothrin co-treated with 4-hydroxy-2-nonenal] results in increased cell motility, in Colon, Epithelial Cells, Cell Line (PMID 34503147)
- [procymidone co-treated with iprodione co-treated with cyprodinil co-treated with fludioxonil co-treated with cyhalothrin] results in increased cell motility, in Colon, Epithelial Cells, Cell Line (PMID 34503147)
- fludioxonil results in decreased cell population proliferation, in Breast, Cell Line, Tumor (PMID 28855101)
- [procymidone co-treated with iprodione co-treated with cyprodinil co-treated with fludioxonil co-treated with cyhalothrin co-treated with 4-hydroxy-2-nonenal] results in increased cell population proliferation, in Colon, Epithelial Cells, Cell Line (PMID 34503147)
- [procymidone co-treated with iprodione co-treated with cyprodinil co-treated with fludioxonil co-treated with cyhalothrin co-treated with 4-hydroxy-2-nonenal] results in increased cellular respiration, in Colon, Epithelial Cells, Cell Line (PMID 34503147)
- fludioxonil results in increased cellular response to DNA damage stimulus, in Spleen, Lymphocytes, Cell Line (PMID 19591892)
- fludioxonil results in increased cellular response to DNA damage stimulus, in HCT116 Cells (PMID 19591892)
- [procymidone co-treated with iprodione co-treated with cyprodinil co-treated with fludioxonil co-treated with cyhalothrin co-treated with 4-hydroxy-2-nonenal] results in increased DNA catabolic process, endonucleolytic, in Colon, Epithelial Cells, Cell Line (PMID 34503147)
- [procymidone co-treated with iprodione co-treated with cyprodinil co-treated with fludioxonil co-treated with cyhalothrin] results in increased DNA catabolic process, endonucleolytic, in Colon, Epithelial Cells, Cell Line (PMID 34503147)
- [procymidone co-treated with iprodione co-treated with cyprodinil co-treated with fludioxonil co-treated with cyhalothrin co-treated with 4-hydroxy-2-nonenal] results in increased homotypic cell-cell adhesion, in Colon, Epithelial Cells, Cell Line (PMID 34503147)
- [procymidone co-treated with iprodione co-treated with cyprodinil co-treated with fludioxonil co-treated with cyhalothrin] results in increased homotypic cell-cell adhesion, in Colon, Epithelial Cells, Cell Line (PMID 34503147)
- fludioxonil results in increased positive regulation of cell migration, in MCF-7 Cells (PMID 27539251)
- Fulvestrant inhibits the reaction [fludioxonil results in increased positive regulation of cell migration], in MCF-7 Cells (PMID 27539251)
- fludioxonil results in increased positive regulation of cell population proliferation, in MCF-7 Cells (PMID 27539251)
- Fulvestrant inhibits the reaction [fludioxonil results in increased positive regulation of cell population proliferation], in MCF-7 Cells (PMID 27539251)
- fludioxonil results in increased positive regulation of epithelial to mesenchymal transition, in MCF-7 Cells (PMID 27539251)
- fludioxonil promotes the reaction [[difenoconazole affects triglyceride metabolic process] which results in increased abundance of Triglycerides], in Liver, Cell Line (PMID 33575850)
- fludioxonil promotes the reaction [[propiconazole affects triglyceride metabolic process] which results in increased abundance of Triglycerides], in Liver, Cell Line (PMID 33575850)
